Neuronal Ca2+signalling toolkit
Stim and Orai proteins in neuronal Ca2+ signaling and excitability. Francesco Moccia, et al. Front Cell Neurosci. 2015;9:153. PMC4408853, F1

The neuronal Ca2+signalling toolkit. Neuronal Ca2+ signals are shaped by the interaction between Ca2+ inflow from the outside and Ca2+ mobilization from the endoplasmic reticulum (ER), their most abundant endogenous Ca2+ pool. At excitatory synapses, the signaling cascade is initiated when glutamate is released into the synaptic cleft. Glutamate binds to receptor-operated channels, such as α-amino-3-hydroxy-5-methyl-4-isoxazolepropionic acid receptors (AMPARs) and N-methyl-D-aspartate receptors (NMDARs), and to metabotropic receptors, such as type 1 metabotropic glutamate receptors (mGluR1). AMPAR gates Na+ entry, thereby causing the excitatory postsynaptic potential (EPSP) that removes the Mg2+ block from NMDAR , enabling it to open in response to Glu and to mediate Ca2+ inflow. Moreover, the EPSP recruits an additional pathway for Ca2+ entry by activating voltage-operated Ca2+ channels (VOCCs). Outside the postsynaptic density is located mGluR1, that is coupled to PLCb by a trimeric Gq protein and, therefore, leads to inositol-1,4,5-trisphosphate (InsP3) synthesis. InsP3, in turn, induces Ca2+ release from ER by binding to and gating the so-called InsP3 receptors (InsP3Rs). ER-dependent Ca2+ discharge also involves ryanodine receptors (RyRs) which are activated by Ca2+ delivered either by adjoining InsP3Rs or by plasmalemmal VOCs or NMDARs according to the process of Ca2+-induced Ca2+ release (CICR). An additional route for Ca2+ influx is provided by store-operated Ca2+ entry, which is mediated by the interaction between the ER Ca2+-sensors, Stim1 and Stim2, and the Ca2+-permeable channels, Orai1 and Orai2. As more extensively illustrated in the text, depending on the species (rat, mouse, or human) and on the brain region (cortex, hippocampus, or cerebellum), Stim and Orai isoforms interact to mediate Ca2+ entry either in the presence or in the absence of synaptic activity to ensure adequate replenishment of ER Ca2+ loading and engage in Ca2+-sensitive decoders.

Candidate Homo sapiens genes, from OCR of the figure and alias matching: STIM1, STIM2, ORAI1, ORAI2
